A biochemical reaction

Equation
Geranyl diphosphate + H2O <=> Sabinene hydrate + Diphosphate

Compounds
  H2O (C00001, H2O)
  Diphosphate (C00013, H4P2O7)
  Geranyl diphosphate (C00341, C10H20O7P2)
  Sabinene hydrate (C02462, C10H18O)

Substrate-product pairs
  Geranyl diphosphate / Sabinene hydrate (RC00635)

Pathways
  Monoterpenoid biosynthesis (map00902)
  Metabolic pathways (map01100)
  Biosynthesis of secondary metabolites (map01110)

The reaction described above: geranyl-diphosphate diphosphate-lyase (cyclizing, sabinene-hydrate-forming)
KEGG reaction R02006

Enzymes
  4.6.1.10 Transferred to (EC 4.2.3.11)

Cross-references
  RHEA: 19568
